5-OXOPROLYL-PEPTIDE (cpd22155) in ModelSEED biochemistry

MetaCyc 5-OXOPROLYL-PEPTIDE

Formed in:
- Glutaminyl-Peptides <=> NH3 + H+ + 5-OXOPROLYL-PEPTIDE (rxn19837, EC 2.3.2.5)
Consumed in:
- H2O + 5-OXOPROLYL-PEPTIDE <=> 5-Oxoproline + Peptides (rxn18075, EC 3.4.19.3)